A KEGG ortholog group

Diseases:
  Cataract (H01202)

Functional classification:
  KEGG Orthology (KO) > Not Included in Pathway or Brite > Unclassified: signaling and cellular processes > Structural proteins

The ortholog described above: lens fiber membrane intrinsic protein
KEGG ortholog K24190
Symbol: LIM2

Genes in model organisms:
  Homo sapiens (human): LIM2
  Mus musculus (house mouse): Lim2
  Rattus norvegicus (rat): Lim2
  Danio rerio (zebrafish): lim2.4, lim2.3, lim2.5, lim2.2, lim2.1

References:
  Zhou L et al. The mouse lens fiber-cell intrinsic membrane protein MP19 gene (Lim2) and granule membrane protein GMP-17 gene (Nkg7): Isolation and sequence analysis of two neighboring genes. Mol Vis 7:79-88 (2001)
